cGMP
Signalling relations curated in SPIKE. Organism: Homo sapiens.

- Upstream: SGC(A2-B3) activates (+) cGMP [Zabel 1998, PMID 9742212]
- Upstream: NO activates (+) cGMP by indirect [Mujoo 2011, PMID 22019632]
- Upstream: SGC(A3-B3) activates (+) cGMP [Zabel 1998, PMID 9742212]
- Upstream: SGC(A3-B2) activates (+) cGMP [Zabel 1998, PMID 9742212]
- Upstream: SGC1(A2-B2) activates (+) cGMP [Zabel 1998, PMID 9742212]
- Downstream: cGMP activates (+) PRKG2 by physical interaction [Taylor 2000, PMID 10864932]
- Downstream: cGMP activates (+) PRKG1 by physical interaction [Alverdi 2008, PMID 18082764]